A KEGG ortholog group

## Diseases
  Gray platelet syndrome (H02097)

## Functional classification
  KEGG Orthology (KO) > Brite Hierarchies > Protein families: genetic information processing > Membrane trafficking
  Membrane trafficking > Endosome - Lysosome transport > Others > Others

Name of this ortholog: neurobeachin-like protein 1/2
KEGG ortholog K23286
Symbol: NEBL1_2

## Genes in model organisms
  Homo sapiens (human): NBEAL2, NBEAL1
  Mus musculus (house mouse): Nbeal2, Nbeal1
  Drosophila melanogaster (fruit fly): CG43367
  Rattus norvegicus (rat): Nbeal2, Nbeal1
  Danio rerio (zebrafish): nbeal2, nbeal1

## References
  Chen J et al. Identification and characterization of NBEAL1, a novel human neurobeachin-like 1 protein gene from fetal brain, which is up regulated in glioma. Brain Res Mol Brain Res 125:147-55 (2004) doi:10.1016/j.molbrainres.2004.02.022
  Gunay-Aygun M et al. NBEAL2 is mutated in gray platelet syndrome and is required for biogenesis of platelet alpha-granules. Nat Genet 43:732-4 (2011) doi:10.1038/ng.883
